# Miscellaneous SLC25 mitochondrial transporters
Class: transporter

Members:
- mitochondrial carrier 1: MTCH1 (mitochondrial carrier 1)
- mitochondrial carrier 2: MTCH2 (mitochondrial carrier 2)
- solute carrier family 25 member 53: SLC25A53 (solute carrier family 25 member 53)
- SLC25A46: SLC25A46 (solute carrier family 25 member 46)
- Mitochondrial choline transporter: SLC25A48 (solute carrier family 25 member 48)